Relations of Homo sapiens LINC02487 in Comparative Toxicogenomics Database, through Pathway Commons

LINC02487 is affected by S-(1,2-dichlorovinyl)-L-cysteine [PMID 35811015]; aflatoxin B1 [PMID 30157460]; leflunomide [PMID 28988120]; lipopolysaccharide [PMID 35811015].